A KEGG ortholog group

The ortholog described above: rhomboid family protease
KEGG ortholog K28366
Symbol: rho1
EC: 3.4.21.105
